ethanol degradation I (MetaCyc pathway)

2 reactions in ModelSEED biochemistry, ordered through shared intermediates.

1. NAD + Ethanol <=> NADH + H+ + Acetaldehyde
  ethanol:NAD+ oxidoreductase, rxn00543; EC 1.1.1.1, 1.1.1.71; dG'0 4.6 +/- 2.1 kcal/mol (openTECR)
2. NAD + CoA + Acetaldehyde <=> NADH + Acetyl-CoA + H+
  acetaldehyde:NAD+ oxidoreductase (CoA-acetylating), rxn00171; EC 1.2.1.10; dG'0 -4.9 +/- 0.6 kcal/mol (openTECR)

Classes: Ethanol Degradation; Fermentation to Lactate; Alcohol Degradation; Pyruvate Fermentation to Ehanol; Fermentation to Acetate; Fermentation of Pyruvate; Fermentation to Short-Chain Fatty Acids; Fermentation to Alcohols; Sugar Alcohol Degradation; Amine and Polyamine Degradation; ; Sugar Degradation; Sugar Derivative Degradation; Carboxylate Degradation; Carbohydrate Degradation; Generation of Precursor Metabolite and Energy; Secondary Metabolite Degradation; Degradation/Utilization/Assimilation

Contained in: pyruvate fermentation to ethanol I; pyruvate fermentation to ethanol III; acetylene degradation; ethanolamine utilization; superpathway of fermentation (Chlamydomonas reinhardtii); mixed acid fermentation; superpathway of Clostridium acetobutylicum solventogenic fermentation; hexitol fermentation to lactate, formate, ethanol and acetate; superpathway of Clostridium acetobutylicum acidogenic and solventogenic fermentation; superpathway of N-acetylneuraminate degradation; heterolactic fermentation

Contains: acetaldehyde biosynthesis I